Compound: Quetiapine
KEGG compound C07397
Also called: 2-[2-(4-Dibenzo[b,f][1,4]thiazepin-11-yl-1-piperazinyl)ethoxy]ethanol

[Properties]
Formula: C21H25N3O2S
Exact mass: 383.1667
Mol weight: 383.51

[Comment]
Same as: D08456

[Cross-references]
CAS: 111974-69-7
PubChem: 9601
ChEBI: 8707
J-GLOBAL: J386.371I
